Type: small molecule
Organism: Homo sapiens

Targets:
[this small molecule] up-regulates the quantity of phosphatidic acid (small molecule) as its precursor. PMID 21173190

Regulator: 1-acyl-sn-glycerol 3-phosphate(2-)
Identifier: CHEBI:57970